MNXR119337: beta-amyrin 16beta-monooxygenase

Reaction: beta-amyrin (MNXM1077) + a reduced flavin (MNXM728238) + O2 (MNXM735438) = maniladiol (MNXM127685) + an oxidized flavin (MNXM729100) + H2O (WATER)
Not balanced or not checked.
Compounds:
- beta-amyrin (MNXM1077; chebi:10352), C30H50O, charge 0, SMILES CC1(C)CC[C@]2(C)CC[C@]3(C)C(=CC[C@@H]4[C@@]5(C)CC[C@H](O)C(C)(C)[C@@H]5CC[C@]43C)[C@@H]2C1
- a reduced flavin (MNXM728238; chebi:62787), C12H11N4O2*, charge 0, SMILES [*]N1C2=CC(C)=C(C)C=C2NC2=C1NC(=O)NC2=O
- O2 (MNXM735438; chebi:15379), O2, charge 0, SMILES O=O
- maniladiol (MNXM127685; chebi:138945), C30H50O2, charge 0, SMILES CC1(C)CC[C@]2(C)[C@@H](O)C[C@]3(C)C(=CC[C@@H]4[C@@]5(C)CC[C@H](O)C(C)(C)[C@@H]5CC[C@]43C)[C@@H]2C1
- an oxidized flavin (MNXM729100; chebi:60531), C12H8N4O2*, charge -1, SMILES [*]N1C2=CC(C)=C(C)C=C2N=C2C(=O)[N-]C(=O)N=C21
- H2O (WATER; mnx:WATER), H2O, charge 0, SMILES [H]O[H]
EC numbers: 1.14.14.63 (beta-amyrin 16beta-monooxygenase)

The same reaction in each source database:
- MetaCyc RXN-15385: beta-amyrin + a reduced [NADPH-hemoprotein reductase] + dioxygen => maniladiol + an oxidized [NADPH-hemoprotein reductase] + H2O
